Regulator: alanine
Type: small molecule
Organism: Homo sapiens
Identifier: CHEBI:16449

Targets:
1. alanine (small molecule) up-regulates the quantity of AminoAcids (stimulus). PMID 29259120
2. alanine (small molecule) up-regulates the quantity of Ala-tRNA(Ala) (small molecule) as its precursor. PMID 32314272